Regulon: CueR regulon
Species: Salmonella enterica subsp. enterica serovar Typhimurium str. 14028S
Database: CollecTF
Regulator gene: A0A0F6AXY2

Activated targets (3):
- STM14_4400: site GACCTTTCCCTTAGGGGAACCCCTAT at NC_016856.1:3850454-3850479, DNAse footprinting, EMSA, Western blot (quantitative) expression analysis, PMID 20807206
Operon STM14_0587 to STM14_0586
  - STM14_0587: site GACCTTAACCTTGCTGGAAGGTTTA at NC_016856.1:561214-561238, DNAse footprinting, EMSA, Western blot (quantitative) expression analysis, PMID 20807206
  - STM14_0586
